Type: complex
Organism: Homo sapiens

Curated causal relations that act on it:
- HDAC1 (Histone deacetylase 1) is a component of [this complex].
  Evidence (PMID 11171972; Homo sapiens): Here we describe the components of a histone deacetylase (HDAC) complex that we term the [this complex]. CoREST Is a Component of an HDAC1/2 Complex. p40 is a Sox-like protein, p110b contains homology to polyamine oxidases, p110a is ZNF217, an eight-zinc finger protein, and p80 is a hypothetical protein of unknown function.
- HDAC2 (Histone deacetylase 2) is a component of [this complex].
  Evidence (PMID 11171972; Homo sapiens, HeLa cell): Here we describe the components of a histone deacetylase (HDAC) complex that we term the [this complex]. CoREST Is a Component of an HDAC1/2 Complex. p40 is a Sox-like protein, p110b contains homology to polyamine oxidases, p110a is ZNF217, an eight-zinc finger protein, and p80 is a hypothetical protein of unknown function.
- KDM1A (Lysine-specific histone demethylase 1A) is a component of [this complex].
  Evidence (PMID 11171972; Homo sapiens, HeLa cell): Here we describe the components of a histone deacetylase (HDAC) complex that we term the [this complex]. CoREST Is a Component of an HDAC1/2 Complex. p40 is a Sox-like protein, p110b contains homology to polyamine oxidases, p110a is ZNF217, an eight-zinc finger protein, and p80 is a hypothetical protein of unknown function.
- RCOR1 (REST corepressor 1) is a component of [this complex].
  Evidence (PMID 11171972; Homo sapiens, HeLa cell): Here we describe the components of a histone deacetylase (HDAC) complex that we term the [this complex]. CoREST Is a Component of an HDAC1/2 Complex. p40 is a Sox-like protein, p110b contains homology to polyamine oxidases, p110a is ZNF217, an eight-zinc finger protein, and p80 is a hypothetical protein of unknown function.
- ZNF217 (Zinc finger protein 217) is a component of [this complex].
  Evidence (PMID 11171972; Homo sapiens, HeLa cell): Here we describe the components of a histone deacetylase (HDAC) complex that we term the [this complex]. CoREST Is a Component of an HDAC1/2 Complex. p40 is a Sox-like protein, p110b contains homology to polyamine oxidases, p110a is ZNF217, an eight-zinc finger protein, and p80 is a hypothetical protein of unknown function.

Regulated entity: CoREST-HDAC complex
Identifier: SIGNOR-C105
Members: KDM1A, ZNF217, HDAC1, HDAC2, RCOR1